Parkinson's disease
Organism: Mus musculus. WikiPathways WP3638.
Classified as: Lewy body dementia; Parkinson's disease pathway; Parkinson's disease; disease pathway; neuron; neurodegenerative pathway

Most people with Parkinson's disease have idiopathic Parkinson's disease (having no specific known cause). A small proportion of cases, however, can be attributed to known genetic factors. Mutations in specific genes have been conclusively shown to cause PD. These genes code for alpha-synuclein (SNCA), parkin (PRKN), leucine-rich repeat kinase 2 (LRRK2 or dardarin), PTEN-induced putative kinase 1 (PINK1), DJ-1 and ATP13A2.[4][22] In most cases, people with these mutations will develop PD. With the exception of LRRK2, however, they account for only a small minority of cases of PD.[4] The most extensively studied PD-related genes are SNCA and LRRK2. Mutations in genes including SNCA, LRRK2 and glucocerebrosidase (GBA) have been found to be risk factors for sporadic PD. The role of the SNCA gene is important in PD because the alpha-synuclein protein is the main component of Lewy bodies.[22] Missense mutations of the gene (in which a single nucleotide is changed), and duplications and triplications of the locus containing it have been found in different groups with familial PD. Mutations in LRRK2 are the most common known cause of familial and sporadic PD, accounting for approximately 5% of individuals with a family history of the disease and 3% of sporadic cases.

This is an updated copy of the human parkinson disease pathway (WP2371).


Sources: wikipedia, Qiagen, and KEGG.

Steps of the pathway:
- Dopamine is converted to Dopamine
- Dopamine leads to ROS (dashed line)
- ROS leads to [Apoptosis Pathway] (dashed line)
- Snca is converted to vesicle (aggretion of misfolded mutatant; PMID 15896322)
- Snca is converted to Snca (O-glycosylation)
- Lrrk2 [mitochondria] leads to [MAPK Signaling] (dashed line)
- Lrrk2 [mitochondria] leads to [WNT Signaling] (dashed line)
- L-Tyrosine is converted to L-DOPA (stimulated by Th (itself inhibited by Snca))
- L-DOPA is converted to Dopamine (stimulated by Ddc)
- Cycs [mitochondria] is converted to Cycs (inhibited by Pink1 [mitochondria])
- Uchl1 is converted to vesicle (Aggregation of misfolded mutant)
- mmu-mir-26b (Mir26b) inhibits Park2 (Prkn)
- Park2 (Prkn) is converted to vesicle (Aggregation of misfolded mutant)
- (Casp9, Cycs, Apaf1) stimulates (Casp6, Casp2, Casp7, Casp3)
- (Casp6, Casp2, Casp7, Casp3) leads to [Apoptosis Pathway] (dashed line)
- (mmu-mir-503 (Mir503), mmu-mir-34c (Mir34c), mmu-mir-34b (Mir34b)) inhibits Ccne2 (PMID 19461653, 19524505, 19956200)
- mmu-mir-195a (Mir195a) inhibits Ccne1 (PMID 23383003)
- (mmu-mir-375 (Mir375), mmu-mir-26b (Mir26b)) inhibits Casp3 (PMID 20584986, 19088304)
- Ubiquitin pathway components leads to Targets for Ub degradation (stimulated by Park2 (Prkn); dashed line; PMID 15229644)
- Targets for Ub degradation leads to Ubiquitin pathway components (stimulated by Uchl1; dashed line)
- Indirect action leads to Indirect action (dashed line)

Also drawn, without a connecting line: hsa:7317 hsa:7318 (Uba1, Uba7); hsa:118424 hsa:51465 hsa:7326 hsa:7327 (Ube2j2, Ube2g1, Ube2g2, Ube2j1); hsa:1432 hsa:5600 hsa:5603 hsa:6300 (Mapk12, Mapk11, Mapk14, Mapk13); hsa:7332 hsa:9246 (Ube2l3, Ube2l6); Slc6a3; Htra2 [mitochondria]; Park7 [mitochondria]; Ubb; Gpr37; Syt11; Sept5 (Septin5); Sncaip; Eprs (Eprs1); Atxn2; mmu-mir-132 (Mir132); mmu-mir-433 (Mir433); mmu-mir-503 (Mir503); mmu-mir-338 (Mir338); mmu-mir-19a (Mir19a); mmu-let-7g (Mirlet7g); mmu-mir-34b (Mir34b); mmu-mir-16-2 (Mir16-2); mmu-mir-370 (Mir370); mmu-mir-34c (Mir34c); mmu-mir-431 (Mir431); mmu-mir-30e (Mir30e); mmu-mir-485 (Mir485); mmu-mir-873a (Mir873a); mmu-mir-30a (Mir30a); mmu-mir-127 (Mir127); mmu-mir-136 (Mir136); mmu-mir-26b (Mir26b); mmu-mir-128-1 (Mir128-1); mmu-mir-212 (Mir212); mmu-mir-195a (Mir195a); mmu-mir-128-2 (Mir128-2); mmu-mir-10a (Mir10a); mmu-mir-409 (Mir409); mmu-mir-1224 (Mir1224); mmu-mir-375 (Mir375)

Gene products (64): Eprs1, Ddc, Slc6a3, Uchl1, Prkn, Snca, Th, Lrrk2, Pink1, Park7, Htra2, Cycs, Gpr37, Septin5, Sncaip, Ubb, Uba1, Uba7, Ube2l3, Ube2l6, Ube2j2, Ube2g1, Ube2g2, Ube2j1, Atxn2, Syt11, Ccne1, Ccne2, Mapk12, Mapk11, Mapk14, Mapk13, Casp6, Casp9, Casp2, Casp7, Casp3, Apaf1, Mir132, Mir19a, Mir485, Mir127, Mir128-1, Mir128-2, Mir409, Mirlet7g, Mir433, Mir370, Mir873a, Mir431, Mir136, Mir212, Mir10a, Mir1224, Mir338, Mir16-2, Mir30e, Mir30a, Mir503, Mir34c, Mir34b, Mir195a, Mir26b, Mir375

Small molecules: ROS (CHEBI:26523), L-Tyrosine (KEGG Compound C00082), L-DOPA (KEGG Compound C00355), Dopamine (KEGG Compound C03758)

Linked pathways: Apoptosis Pathway; Oxidative Phosphorylation (Electron Transport Chain); MAPK Signaling; WNT Signaling
Diagram labels: Toxicity; Mitochondrial Dysfunction; Aggregation; Dopamine oxidation; Ub Proteosome System Dysfunction; Parkinson's disease genes: pathogenic mutations; Oxidative Stress; Protein; Block of normal function for mutated genes; Cell Death; O-glycosylation; Dopaminergic Neuron; miRNA differentially expressed in PD (measured in cerebrospinal fluid); miRNA differentially expressed in PD vs PD-Dementia (measured in blood serum); miRNA differentially expressed in PD (measured in blood serum); Based on Tables 1, 2 and S3 from Burgos et al, PLoS ONE 2014 May.
Literature for components:
- Snca: PMID 15054086
- Pink1: PMID 15505146
- Park7: PMID 15503154
- mmu-mir-26b (Mir26b): PMID 19088304
References:
- Forrest AR et al. (2010) Induction of microRNAs, mir-155, mir-222, mir-424 and mir-503, promotes monocytic differentiation through combinatorial regulation. Leukemia. PMID 19956200
- Machida Y et al. (2005) Common anti-apoptotic roles of parkin and alpha-synuclein in human dopaminergic cells. Biochem Biophys Res Commun. PMID 15896322
- Gennarino VA et al. (2009) MicroRNA target prediction by expression analysis of host genes. Genome Res. PMID 19088304
- Burgos K et al. (2014) Profiles of extracellular miRNA in cerebrospinal fluid and serum from patients with Alzheimer's and Parkinson's diseases correlate with disease status and features of pathology. PLoS One. PMID 24797360
- Cookson MR (2005) The biochemistry of Parkinson's disease. Annu Rev Biochem. PMID 15952880
- Hermeking H (2010) The miR-34 family in cancer and apoptosis. Cell Death Differ. PMID 19461653
- Hafner M et al. (2010) Transcriptome-wide identification of RNA-binding protein and microRNA target sites by PAR-CLIP. Cell. PMID 20371350
- Singleton A (2004) What does PINK1 mean for Parkinson diseases? Neurology. PMID 15505146
- Moore DJ et al. (2005) Molecular pathophysiology of Parkinson's disease. Annu Rev Neurosci. PMID 16022590
- Thomas B et al. (2007) Parkinson's disease. Hum Mol Genet. PMID 17911161
- Sidhu A et al. (2004) Does alpha-synuclein modulate dopaminergic synaptic content and tone at the synapse? FASEB J. PMID 15054086
- Staropoli JF et al. (2003) Parkin is a component of an SCF-like ubiquitin ligase complex and protects postmitotic neurons from kainate excitotoxicity. Neuron. PMID 12628165
- Abou-Sleiman PM et al. (2006) Expanding insights of mitochondrial dysfunction in Parkinson's disease. Nat Rev Neurosci. PMID 16495942
- Abou-Sleiman PM et al. (2004) Causes of Parkinson's disease: genetics of DJ-1. Cell Tissue Res. PMID 15503154
- Vila M et al. (2008) Mitochondrial alterations in Parkinson's disease: new clues. J Neurochem. PMID 18680555
- Corti O et al. (2003) The p38 subunit of the aminoacyl-tRNA synthetase complex is a Parkin substrate: linking protein biosynthesis and neurodegeneration. Hum Mol Genet. PMID 12783850
- Vila M et al. (2003) Targeting programmed cell death in neurodegenerative diseases. Nat Rev Neurosci. PMID 12728264
- Ren Y et al. (2003) Parkin binds to alpha/beta tubulin and increases their ubiquitination and degradation. J Neurosci. PMID 12716939
- Mizuno Y et al. (2008) Progress in the pathogenesis and genetics of Parkinson's disease. Philos Trans R Soc Lond B Biol Sci. PMID 18426756
- Kahle PJ et al. (2004) How does parkin ligate ubiquitin to Parkinson's disease? EMBO Rep. PMID 15229644
- Hattori N (2004) [The gene products for familial Parkinson's disease provide us hints to elucidate the mechanisms of nigral degeneration]. Rinsho Shinkeigaku. PMID 15651302
- Abdelmohsen K et al. (2010) miR-375 inhibits differentiation of neurites by lowering HuD levels. Mol Cell Biol. PMID 20584986
- Hui W et al. (2013) MicroRNA-195 inhibits the proliferation of human glioma cells by directly targeting cyclin D1 and cyclin E1. PLoS One. PMID 23383003
- Kota J et al. (2009) Therapeutic microRNA delivery suppresses tumorigenesis in a murine liver cancer model. Cell. PMID 19524505